Relations of Homo sapiens PGGHG in Comparative Toxicogenomics Database, through Pathway Commons
Gene-to-gene relations here were derived automatically, often by joining two papers through a shared chemical. They need not mean that one gene acts on the other.

PGGHG has its expression controlled by INS [PMID 28628672]; TGFB1 [PMID 30165855].
PGGHG is affected by (+)-catechin [PMID 24763279]; 17beta-estradiol [PMID 30165855]; 2,2',5,5'-tetrachlorobiphenyl [PMID 36804509]; 3-isobutyl-1-methyl-7H-xanthine [PMID 28628672]; 4,4'-sulfonyldiphenol [PMID 28628672]; Aflatoxin B2 alpha [PMID 30157460]; Arsenic Trioxide [PMID 25258189]; N-methyl-4-phenylpyridinium [PMID 24810058]; acrylamide [PMID 32763439]; aristolochic acid A [PMID 33212167]; benzo[a]pyrene [PMID 30157460, 30453624, 34015484]; bis(2-ethylhexyl) phthalate [PMID 31163220]; bisphenol A [PMID 28628672, 31601247]; bisphenol F [PMID 28628672]; butanal [PMID 26079696]; cisplatin [PMID 27392435]; dexamethasone [PMID 28628672]; fulvestrant [PMID 31601247]; indometacin [PMID 28628672]; ivermectin [PMID 32959892]; nickel atom [PMID 25583101]; sodium arsenite [PMID 34032870, 37682722]; sunitinib [PMID 31533062]; temozolomide [PMID 31758290]; testosterone enanthate [PMID 17440010].
PGGHG is affected by urethane [PMID 28818685]; valproic acid [PMID 29154799].